MNXR180881: linoleoyl-CoA delta6-desaturase

Reaction: NADH + linoleic acid (all cis C18:2) n-6 + O2 = (6Z,9Z,12Z)-octadecatrienoate + NAD(+) + 2 H2O
Not balanced or not checked.
Compounds:
- NADH (MNXM10; chebi:57945), C21H27N7O14P2, charge -2, SMILES NC(=O)C1=CN([C@@H]2O[C@H](COP(=O)([O-])OP(=O)([O-])OC[C@H]3O[C@@H](N4C=NC5=C4N=CN=C5N)[C@H](O)[C@@H]3O)[C@@H](O)[C@H]2O)C=CC1
- linoleic acid (all cis C18:2) n-6 (MNXM527963; seedM:cpd30347)
- O2 (MNXM735438; chebi:15379), O2, charge 0, SMILES O=O
- (6Z,9Z,12Z)-octadecatrienoate (MNXM3995; chebi:32391), C18H29O2, charge -1, SMILES CCCCC/C=C\C/C=C\C/C=C\CCCCC(=O)[O-]
- NAD(+) (MNXM8; chebi:57540), C21H26N7O14P2, charge -1, SMILES NC(=O)C1=CC=C[N+]([C@@H]2O[C@H](COP(=O)([O-])OP(=O)([O-])OC[C@H]3O[C@@H](N4C=NC5=C4N=CN=C5N)[C@H](O)[C@@H]3O)[C@@H](O)[C@H]2O)=C1
- H2O (WATER; mnx:WATER), H2O, charge 0, SMILES [H]O[H]

The same reaction in each source database:
- ModelSEED rxn35272 (linoleoyl-CoA delta6-desaturase; R_LNLCCOADS): NADH + O2 + H+ + linoleic acid (all cis C18:2) n-6 = 2 H2O + NAD + Gamolenic acid
